Regulon: SAM regulon
Species: Chlorobium chlorochromatii CaD3
Database: RegPrecise 3
Biological process: Methionine biosynthesis
Effector: S-adenosylmethionine
Regulator family: RF00162
Regulog: SAM - Chlorobiales
Regulator type: RNA regulatory element
Size: 1 genes in 1 operons
Method: comparative genomics reconstruction; positions are relative to the first gene's start codon

Regulated operons:
- metX. Element: TATCATCCAGAAAGG... at -267 (score 72.8). Genes: metX (Cag_1206): Homoserine O-acetyltransferase (EC 2.3.1.31).
